Methylglyoxal degradation in Callithrix jacchus (White-tufted-ear marmoset) (Simia Jacchus)

Class: Secondary metabolite metabolism

Sub-pathway: (R)-lactate from methylglyoxal
Step 2 of 2: Hydroxyacylglutathione hydrolase, mitochondrial, gene HAGH, UniProt Q28333, EC 3.1.2.6
  an S-(2-hydroxyacyl)glutathione + H2O => a 2-hydroxy carboxylate + glutathione + H(+) [RHEA:21864]
  (R)-S-lactoylglutathione + H2O => (R)-lactate + glutathione + H(+) [RHEA:25245]
  Cofactors: Zn(2+)
  Location: [Isoform 1]: Mitochondrion matrix. [Isoform 2]: Cytoplasm
